Automatic matches of the figure's words to Homo sapiens gene names (unchecked): FNTA, FNTB, RABGGTB, RABGGTA

Caption: This cartoon depicts the sites of action of ZOL and statins targeting the mevalonate synthesis pathway. The intermediates in this pathway, FPP and GGPP also modify Ras and Rab proteins. The prenyltransferases include FTase, GGTase-1 and RabGGTase: FTase encoded by FNTA and FNTB gene, GGTase-1 encoded by FNTA and PGGT1B, and RabGGTase encoded by RabGGTA and RabGGTB.
Paper: Anti-cancer effects of nitrogen-containing bisphosphonates on human cancer cells. Pengfei Jiang, et al. Oncotarget. 2016 Sep 6;7(36):57932-57942. PMC5295401, F5
Pathway figure: Anti-cancer effects of nitrogen-containing bisphosphonates on human cancer cells
